Pathway figure: Neighbor-Joining tree of flavin-dependent halogenases associated with characterized secondary metabolites
Paper: Biosynthetic pathway connects cryptic ribosomally synthesized posttranslationally modified peptide genes with pyrroloquinoline alkaloids. Peter A. Jordan, et al. Cell Chem Biol. 2016 Dec 22;23(12):1504-1514. PMC5182094, F4

Caption: Neighbor-Joining tree of flavin-dependent halogenases associated with characterized secondary metabolites. On each of the corresponding secondary metabolite, the site of halogenation is indicated. Red branches correspond to halogenases that modify acyl carrier protein bound substrates, and green branches correspond to enzymes that halogenate free substrates. The blue branch is occupied by Amm3, described in this work, and MibH, a halogenase that likely modifies a tryptophan embedded in a peptide substrate. MUSCLE alignment and phylogenetic tree were generated using Geneious 8.1.5.
